Category: Adenocarcinoma, Oxyphilic
Organism: Homo sapiens
Source: DisGeNet, disease

Members (114):
- ABL1, ACE, APC, APOA1, APOE, ARID1A, AZGP1, BCL2, BIRC5, CA1, CA2, CASP8, CCN2, CCND1, CDKN1C, CDKN2A, CEACAM1, CKB, CTNNB1, CXCL8, CYP19A1, CYP26A1, CYP2A6, CYP2E1, CYP7B1, DAPK1, DDR1, DNMT1, EEF2, EFEMP1, EGF, EGFR, ENO1, ERBB2, ESR1, ESR2, FAT4, FGF9, GAGE1, GAST, GHRL, GKN1, GMPR2, GPX3, GRB7, HOXA10, HRH4, HSPA8, HSPD1, ID3
- IFNA13, IL1B, KCNQ1, KDR, KMT2A, KMT2C, KRAS, KRT20, KRT8, MET, MKI67, MMP14, MPP1, MSLN, MTOR, MUC2, MYC, NCOA3, NFKB1, NOS3, NPPA, NR1I2, OGG1, PAWR, PCNA, PGAM1, PGR, PHB1, PIK3CA, PLAU, PLCE1, PPARG, PRKD1, PRL, PTEN, PTGER1, PTGS2, PTPN11, PYCARD, RAMP2, RARB, RASSF1, ROBO1, RUNX3, SELENBP1, SERPINA1, SMARCC1, SOD2, SPP1, STAT3
- STAT5A, STK11, SYCP1, TCF7L2, TGFB1, TNF, TNFRSF10A, TP53, TP63, TPM3, TYRP1, UGT2B17, VEGFA, VTI1A